Functional enrichment analysis of the union set of DEGs from Profile 2 and Profile 3
Transcriptomic insights into photoperiodic regulation of goose reproduction: galanin emerges as a potential player. Jie Liu, et al. Poult Sci. 2025 Oct;104(10). PMC12336821, F4

Functional enrichment analysis of the union set of DEGs from Profile 2 and Profile 3. A. Barplot of the top 20 KEGG pathways. B-C. Transcript abundance and Log2(fold change) of DEGs in neuroactive ligand-receptor interaction pathway in UP-vs-SP and SP-vs-LP comparison groups

Candidate Homo sapiens genes, from OCR of the figure and alias matching: THOP1, LINC00273, TOP1, TOP1MT, TOP3A, TOP3B, TOP2A, TOP2B, CD274, PDCD1, RPL17, DHH, IHH, SHH, NOTCH1, NOTCH2, NOTCH3, NOTCH4, CEL, SLC27A5, PARP9
